MNXR146003: rll_556

Reaction: PMF (MNXM01) [side 1] + phenylalanine (MNXM741663) [side 1] = PMF (MNXM01) [side 2] + L-phenylalanine (MNXM741664) [side 2]
Mass and charge balanced. Transport between compartments.
Compounds:
- PMF (MNXM01; mnx:PMF), H, charge 1, SMILES [H+]
- phenylalanine (MNXM741663; chebi:28044), C9H11NO2, charge 0, SMILES NC(CC1=CC=CC=C1)C(=O)O
- L-phenylalanine (MNXM741664; chebi:58095), C9H11NO2, charge 0, SMILES [NH3+][C@@H](CC1=CC=CC=C1)C(=O)[O-]

The same reaction in each source database:
- ModelSEED rxn11337 (rll_556): H+ [outside] + Phenylalanine [outside] = L-Phenylalanine [inside] + H+ [inside]
